Reaction: D-glutamine + D-Glutamyl-peptide = NH4(+) + 5-D-Glutamyl-D-glutamyl-peptide
Not balanced or not checked.

The same reaction in each source database:
- ModelSEED: D-Glutamine + D-Glutamyl-peptide = NH3 + 5-D-Glutamyl-D-glutamyl-peptide

Names: D-Glutamine:D-glutamyl-peptide 5-glutamyltransferase; R04012; D-glutamyltransferase
EC numbers: 2.3.2.1 (D-glutamyltransferase)
Source identifiers: ModelSEED rxn11586
MetaNetX MNXR148503
